Regulon: MalI regulon
Species: Escherichia coli K-12 MG1655
Database: RegulonDB 14.5
Description: "Maltose inhibitor," MalI, is a repressor that controls genes related to the maltose system. It is negatively autoregulated and coordinately represses transcription of a divergent operon that encodes a maltose-glucose PTS permease and a bifunctional protein that interacts directly with the MalT transcriptional activator. This transcription factor binds to two 12-bp-long direct repeat nucleotide sequences in tandem, overlapping the malXp and malIp simultaneously MalI shows high similarity to GalR (28%), CytR (21%), and LacI (24%), and homology to a fragment of 30 amino acids from MalT. Additionally, the N-terminal region has a helix-turn-helix DNA-binding domain. The gene encoding this protein is homologous to transcriptional repressors of the LacI/GalR family.
Encoded by: malI
Also called: MalI
Active forms: MalI
Regulator type: transcription factor
Targets: 3 genes (0 activated, 3 repressed, 0 both)
Site symmetry: inverted-repeat
Sequences: binding site in capitals, flanks in lower case

Regulated transcription units and genes:
- malI (promoter malIp, sigma70): malI, DNA-binding transcriptional repressor MalI
    repressor, site gataaataaaAGGTAAAACGTTTTATCTgtcacataat at 10.5 from the transcription start; strong evidence (site mutation; binding of cellular extracts; gene expression analysis; high-throughput dna affinity purification (dap) sequencing). PMID 20141531, 34824476, 1856179, 2670898, 8729576
- malXY (promoter malXp, sigma70): malX, PTS enzyme IIBC component MalX; malY, negative regulator of MalT activity/cystathionine β-lyase
    repressor, site cactaaaattTGATAAAACGTTTTATCTtctcgcgcaa at -16.5 from the transcription start; strong evidence (site mutation; binding of cellular extracts; gene expression analysis). PMID 20141531, 1856179, 2670898
